Proposed metabolic pathway of SP-8356 in rats and dogs
Metabolism and Pharmacokinetics of SP-8356, a Novel (1S)-(−)-Verbenone Derivative, in Rats and Dogs and Its Implications in Humans. Yuanyuan Zhou, et al. Molecules. 2020 Apr;25(8):1775. PMC7221793, S1

Proposed metabolic pathway of SP-8356 in rats and dogs. CYP, cytochrome P450; OQ, o-quinone; COMT, catechol-O-methyltransferase; ST, sulfotransferase; UGT, UDP-glucuronosyltransferase; GST, glutathione-S-transferase; GGT, γ-glutamyltransferase; DP, cysteinylglycine dipeptidase; NAT, N-acetyltransferase.

Text mining of the figure suggests these Mus musculus genes: Comt, st, oh, dp, cy
